cytokine type 2
Organism: Homo sapiens
Source: ICELLNET, functional category of intercellular communication
Parent category: ligand

Members (27):
1. CD93, IFNA10, IFNA13, IFNA14, IFNA16, IFNA17, IFNA2, IFNA21, IFNA4, IFNA5, IFNA6, IFNA7, IFNA8, IFNB1, IFNE, IFNG, IFNK, IFNL1, IFNL2, IFNL3, IFNW1, IL10, IL19, IL20, IL22, IL24, IL26